# Crebzf (CREB/ATF bZIP transcription factor)

Organism: Mus musculus
Source: TRRUST v2
Content: regulatory links found by sentence-based text mining and checked by hand

Repressed targets (1):
- Adipoq (adiponectin, C1Q and collagen domain containing): PMID 25896661
